MNXR101894: NADPH transport, flagella

Reaction: NADPH (MNXM738702) [side 1] = NADPH (MNXM738702) [side 2]
Mass and charge balanced. Transport between compartments.
Compounds:
- NADPH (MNXM738702; chebi:57783), C21H26N7O17P3, charge -4, SMILES NC(=O)C1=CN([C@@H]2O[C@H](COP(=O)([O-])OP(=O)([O-])OC[C@H]3O[C@@H](N4C=NC5=C4N=CN=C5N)[C@H](OP(=O)([O-])[O-])[C@@H]3O)[C@@H](O)[C@H]2O)C=CC1

The same reaction in each source database:
- BiGG NADPHtf (NADPH transport, flagella): Nicotinamide adenine dinucleotide phosphate - reduced [f] = Nicotinamide adenine dinucleotide phosphate - reduced [cytosol]
- BiGG NADPHth (NADPH transport): Nicotinamide adenine dinucleotide phosphate - reduced [cytosol] = Nicotinamide adenine dinucleotide phosphate - reduced [chloroplast]
- BiGG NADPHtru (NADPH transporter, endoplasmic reticulum): Nicotinamide adenine dinucleotide phosphate - reduced [endoplasmic reticulum] = Nicotinamide adenine dinucleotide phosphate - reduced [cytosol]
- BiGG NADPHts (Nadph transport, eyespot): Nicotinamide adenine dinucleotide phosphate - reduced [s] = Nicotinamide adenine dinucleotide phosphate - reduced [chloroplast]
- BiGG NADPHtu (NADPH transport by free diffusion, Thylakoid Lumen): Nicotinamide adenine dinucleotide phosphate - reduced [u] = Nicotinamide adenine dinucleotide phosphate - reduced [chloroplast]
- BiGG NADPHtxu (NADPH transport, glyoxysome): Nicotinamide adenine dinucleotide phosphate - reduced [peroxisome] = Nicotinamide adenine dinucleotide phosphate - reduced [cytosol]
- ModelSEED rxn33186 (TR_met993_c_g): NADPH [inside] = NADPH [outside]
- ModelSEED rxn33189 (TR_met993_c_m): NADPH [inside] = NADPH [outside]
- ModelSEED rxn33190 (TR_met993_c_p): NADPH [inside] = NADPH [outside]
- ModelSEED rxn33192 (TR_met993_c_r): NADPH [inside] = NADPH [outside]
- ModelSEED rxn33196 (TR_met993_c_v): NADPH [inside] = NADPH [outside]
- ModelSEED rxn33197 (TR_met993_c_x): NADPH [inside] = NADPH [outside]
- VMH HMR_9016: Nicotinamide adenine dinucleotide phosphate - reduced [cytosol] => Nicotinamide adenine dinucleotide phosphate - reduced [lysosome]
- VMH HMR_9017: Nicotinamide adenine dinucleotide phosphate - reduced [cytosol] => Nicotinamide adenine dinucleotide phosphate - reduced [nucleus]
- VMH NADPHtru: Nicotinamide adenine dinucleotide phosphate - reduced [cytosol] => Nicotinamide adenine dinucleotide phosphate - reduced [endoplasmic reticulum]
- VMH NADPHtxu: Nicotinamide adenine dinucleotide phosphate - reduced [cytosol] => Nicotinamide adenine dinucleotide phosphate - reduced [peroxisome]
